Of Bioactive Food Components against Gastric Cancer: Insights into Molecular Mechanism and Therapeutic Targets
Potential of Bioactive Food Components against Gastric Cancer: Insights into Molecular Mechanism and Therapeutic Targets. Seog Young Kang, et al. Cancers (Basel). 2021 Sep;13(18):4502. PMC8469857, F5

Schematic diagram of resistance signaling pathway. RTK, receptor tyrosine kinase; IRS1, insulin receptor substrate 1; PI3K, phosphoinositide 3-kinases; PIP3, phosphatidylinositol (3,4,5)-trisphosphate; AKT, protein kinase B (PKB); FOXO3a, forkhead box O 3; IKK-β, inhibitor of nuclear factor κB kinase subunit beta; TNF-α, tumor necrosis factor α; Ub, ubiquitin; KEAP1, Kelch-like ECH-associated protein 1; NRF2, nuclear factor erythroid 2-related factor 2.
